Target: ZNRF1
Organism: Homo sapiens
Identifier: Q8ND25
Protein name: E3 ubiquitin-protein ligase ZNRF1

Regulation collected from pathway and interaction resources:
- EGFR (Epidermal growth factor receptor) activates ZNRF1 [REACH, RLIMS-P, SIGNOR, Sparser; PMID 26572619, 26572622, 33996800]
- BIRC6+RPS27A complex activates ZNRF1 [SIGNOR; PMID 34199813]
- BIRC6+UBA52 complex activates ZNRF1 [SIGNOR; PMID 34199813]
- BIRC6+UBB complex activates ZNRF1 [SIGNOR; PMID 34199813]
- BIRC6+UBC complex activates ZNRF1 [SIGNOR; PMID 34199813]
- RPS27A+UBE2A complex activates ZNRF1 [SIGNOR; PMID 34199813]
- RPS27A+UBE2B complex activates ZNRF1 [SIGNOR; PMID 34199813]
- RPS27A+UBE2C complex activates ZNRF1 [SIGNOR; PMID 34199813]
- RPS27A+UBE2D1 complex activates ZNRF1 [SIGNOR; PMID 34199813]
- RPS27A+UBE2D2 complex activates ZNRF1 [SIGNOR; PMID 34199813]
- RPS27A+UBE2D3 complex activates ZNRF1 [SIGNOR; PMID 34199813]
- RPS27A+UBE2D4 complex activates ZNRF1 [SIGNOR; PMID 34199813]
- RPS27A+UBE2E1 complex activates ZNRF1 [SIGNOR; PMID 34199813]
- RPS27A+UBE2E2 complex activates ZNRF1 [SIGNOR; PMID 34199813]
- RPS27A+UBE2E3 complex activates ZNRF1 [SIGNOR; PMID 34199813]
- RPS27A+UBE2G1 complex activates ZNRF1 [SIGNOR; PMID 34199813]
- RPS27A+UBE2G2 complex activates ZNRF1 [SIGNOR; PMID 34199813]
- RPS27A+UBE2H complex activates ZNRF1 [SIGNOR; PMID 34199813]
- RPS27A+UBE2I complex activates ZNRF1 [SIGNOR; PMID 34199813]
- RPS27A+UBE2J1 complex activates ZNRF1 [SIGNOR; PMID 34199813]
- RPS27A+UBE2J2 complex activates ZNRF1 [SIGNOR; PMID 34199813]
- RPS27A+UBE2K complex activates ZNRF1 [SIGNOR; PMID 34199813]
- RPS27A+UBE2L3 complex activates ZNRF1 [SIGNOR; PMID 34199813]
- RPS27A+UBE2L5 complex activates ZNRF1 [SIGNOR; PMID 34199813]
- RPS27A+UBE2L6 complex activates ZNRF1 [SIGNOR; PMID 34199813]
- RPS27A+UBE2M complex activates ZNRF1 [SIGNOR; PMID 34199813]
- RPS27A+UBE2N complex activates ZNRF1 [SIGNOR; PMID 34199813]
- RPS27A+UBE2NL complex activates ZNRF1 [SIGNOR; PMID 34199813]
- RPS27A+UBE2Q1 complex activates ZNRF1 [SIGNOR; PMID 34199813]
- RPS27A+UBE2Q2 complex activates ZNRF1 [SIGNOR; PMID 34199813]
- RPS27A+UBE2R2 complex activates ZNRF1 [SIGNOR; PMID 34199813]
- RPS27A+UBE2S complex activates ZNRF1 [SIGNOR; PMID 34199813]
- RPS27A+UBE2T complex activates ZNRF1 [SIGNOR; PMID 34199813]
- RPS27A+UBE2U complex activates ZNRF1 [SIGNOR; PMID 34199813]
- RPS27A+UBE2V1 complex activates ZNRF1 [SIGNOR; PMID 34199813]
- RPS27A+UBE2V2 complex activates ZNRF1 [SIGNOR; PMID 34199813]
- RPS27A+UBE2W complex activates ZNRF1 [SIGNOR; PMID 34199813]
- RPS27A+UBE2Z complex activates ZNRF1 [SIGNOR; PMID 34199813]
- UBA52+UBE2A complex activates ZNRF1 [SIGNOR; PMID 34199813]
- UBA52+UBE2B complex activates ZNRF1 [SIGNOR; PMID 34199813]
- UBA52+UBE2C complex activates ZNRF1 [SIGNOR; PMID 34199813]
- UBA52+UBE2D1 complex activates ZNRF1 [SIGNOR; PMID 34199813]
- UBA52+UBE2D2 complex activates ZNRF1 [SIGNOR; PMID 34199813]
- UBA52+UBE2D3 complex activates ZNRF1 [SIGNOR; PMID 34199813]
- UBA52+UBE2D4 complex activates ZNRF1 [SIGNOR; PMID 34199813]
- UBA52+UBE2E1 complex activates ZNRF1 [SIGNOR; PMID 34199813]
- UBA52+UBE2E2 complex activates ZNRF1 [SIGNOR; PMID 34199813]
- UBA52+UBE2E3 complex activates ZNRF1 [SIGNOR; PMID 34199813]
- UBA52+UBE2G1 complex activates ZNRF1 [SIGNOR; PMID 34199813]
- UBA52+UBE2G2 complex activates ZNRF1 [SIGNOR; PMID 34199813]
- UBA52+UBE2H complex activates ZNRF1 [SIGNOR; PMID 34199813]
- UBA52+UBE2I complex activates ZNRF1 [SIGNOR; PMID 34199813]
- UBA52+UBE2J1 complex activates ZNRF1 [SIGNOR; PMID 34199813]
- UBA52+UBE2J2 complex activates ZNRF1 [SIGNOR; PMID 34199813]
- UBA52+UBE2K complex activates ZNRF1 [SIGNOR; PMID 34199813]
- UBA52+UBE2L3 complex activates ZNRF1 [SIGNOR; PMID 34199813]
- UBA52+UBE2L5 complex activates ZNRF1 [SIGNOR; PMID 34199813]
- UBA52+UBE2L6 complex activates ZNRF1 [SIGNOR; PMID 34199813]
- UBA52+UBE2M complex activates ZNRF1 [SIGNOR; PMID 34199813]
- UBA52+UBE2N complex activates ZNRF1 [SIGNOR; PMID 34199813]
- UBA52+UBE2NL complex activates ZNRF1 [SIGNOR; PMID 34199813]
- UBA52+UBE2Q1 complex activates ZNRF1 [SIGNOR; PMID 34199813]
- UBA52+UBE2Q2 complex activates ZNRF1 [SIGNOR; PMID 34199813]
- UBA52+UBE2R2 complex activates ZNRF1 [SIGNOR; PMID 34199813]
- UBA52+UBE2S complex activates ZNRF1 [SIGNOR; PMID 34199813]
- UBA52+UBE2T complex activates ZNRF1 [SIGNOR; PMID 34199813]
- UBA52+UBE2U complex activates ZNRF1 [SIGNOR; PMID 34199813]
- UBA52+UBE2V1 complex activates ZNRF1 [SIGNOR; PMID 34199813]
- UBA52+UBE2V2 complex activates ZNRF1 [SIGNOR; PMID 34199813]
- UBA52+UBE2W complex activates ZNRF1 [SIGNOR; PMID 34199813]
- UBA52+UBE2Z complex activates ZNRF1 [SIGNOR; PMID 34199813]
- UBB+UBE2A complex activates ZNRF1 [SIGNOR; PMID 34199813]
- UBB+UBE2B complex activates ZNRF1 [SIGNOR; PMID 34199813]
- UBB+UBE2C complex activates ZNRF1 [SIGNOR; PMID 34199813]
- UBB+UBE2D1 complex activates ZNRF1 [SIGNOR; PMID 34199813]
- UBB+UBE2D2 complex activates ZNRF1 [SIGNOR; PMID 34199813]
- UBB+UBE2D3 complex activates ZNRF1 [SIGNOR; PMID 34199813]
- UBB+UBE2D4 complex activates ZNRF1 [SIGNOR; PMID 34199813]
- UBB+UBE2E1 complex activates ZNRF1 [SIGNOR; PMID 34199813]
- UBB+UBE2E2 complex activates ZNRF1 [SIGNOR; PMID 34199813]
- UBB+UBE2E3 complex activates ZNRF1 [SIGNOR; PMID 34199813]
- UBB+UBE2G1 complex activates ZNRF1 [SIGNOR; PMID 34199813]
- UBB+UBE2G2 complex activates ZNRF1 [SIGNOR; PMID 34199813]
- UBB+UBE2H complex activates ZNRF1 [SIGNOR; PMID 34199813]
- UBB+UBE2I complex activates ZNRF1 [SIGNOR; PMID 34199813]
- UBB+UBE2J1 complex activates ZNRF1 [SIGNOR; PMID 34199813]
- UBB+UBE2J2 complex activates ZNRF1 [SIGNOR; PMID 34199813]
- UBB+UBE2K complex activates ZNRF1 [SIGNOR; PMID 34199813]
- UBB+UBE2L3 complex activates ZNRF1 [SIGNOR; PMID 34199813]
- UBB+UBE2L5 complex activates ZNRF1 [SIGNOR; PMID 34199813]
- UBB+UBE2L6 complex activates ZNRF1 [SIGNOR; PMID 34199813]
- UBB+UBE2M complex activates ZNRF1 [SIGNOR; PMID 34199813]
- UBB+UBE2N complex activates ZNRF1 [SIGNOR; PMID 34199813]
- UBB+UBE2NL complex activates ZNRF1 [SIGNOR; PMID 34199813]
- UBB+UBE2Q1 complex activates ZNRF1 [SIGNOR; PMID 34199813]
- UBB+UBE2Q2 complex activates ZNRF1 [SIGNOR; PMID 34199813]
- UBB+UBE2R2 complex activates ZNRF1 [SIGNOR; PMID 34199813]
- UBB+UBE2S complex activates ZNRF1 [SIGNOR; PMID 34199813]
- UBB+UBE2T complex activates ZNRF1 [SIGNOR; PMID 34199813]
- UBB+UBE2U complex activates ZNRF1 [SIGNOR; PMID 34199813]
- UBB+UBE2V1 complex activates ZNRF1 [SIGNOR; PMID 34199813]
- UBB+UBE2V2 complex activates ZNRF1 [SIGNOR; PMID 34199813]
- UBB+UBE2W complex activates ZNRF1 [SIGNOR; PMID 34199813]
- UBB+UBE2Z complex activates ZNRF1 [SIGNOR; PMID 34199813]
- UBC+UBE2A complex activates ZNRF1 [SIGNOR; PMID 34199813]
- UBC+UBE2B complex activates ZNRF1 [SIGNOR; PMID 34199813]
- UBC+UBE2C complex activates ZNRF1 [SIGNOR; PMID 34199813]
- UBC+UBE2D1 complex activates ZNRF1 [SIGNOR; PMID 34199813]
- UBC+UBE2D2 complex activates ZNRF1 [SIGNOR; PMID 34199813]
- UBC+UBE2D3 complex activates ZNRF1 [SIGNOR; PMID 34199813]
- UBC+UBE2D4 complex activates ZNRF1 [SIGNOR; PMID 34199813]
- UBC+UBE2E1 complex activates ZNRF1 [SIGNOR; PMID 34199813]
- UBC+UBE2E2 complex activates ZNRF1 [SIGNOR; PMID 34199813]
- UBC+UBE2E3 complex activates ZNRF1 [SIGNOR; PMID 34199813]
- UBC+UBE2G1 complex activates ZNRF1 [SIGNOR; PMID 34199813]
- UBC+UBE2G2 complex activates ZNRF1 [SIGNOR; PMID 34199813]
- UBC+UBE2H complex activates ZNRF1 [SIGNOR; PMID 34199813]
- UBC+UBE2I complex activates ZNRF1 [SIGNOR; PMID 34199813]
- UBC+UBE2J1 complex activates ZNRF1 [SIGNOR; PMID 34199813]
- UBC+UBE2J2 complex activates ZNRF1 [SIGNOR; PMID 34199813]
- UBC+UBE2K complex activates ZNRF1 [SIGNOR; PMID 34199813]
- UBC+UBE2L3 complex activates ZNRF1 [SIGNOR; PMID 34199813]
- UBC+UBE2L5 complex activates ZNRF1 [SIGNOR; PMID 34199813]
- UBC+UBE2L6 complex activates ZNRF1 [SIGNOR; PMID 34199813]
- UBC+UBE2M complex activates ZNRF1 [SIGNOR; PMID 34199813]
- UBC+UBE2N complex activates ZNRF1 [SIGNOR; PMID 34199813]
- UBC+UBE2NL complex activates ZNRF1 [SIGNOR; PMID 34199813]
- UBC+UBE2Q1 complex activates ZNRF1 [SIGNOR; PMID 34199813]
- UBC+UBE2Q2 complex activates ZNRF1 [SIGNOR; PMID 34199813]
- UBC+UBE2R2 complex activates ZNRF1 [SIGNOR; PMID 34199813]
- UBC+UBE2S complex activates ZNRF1 [SIGNOR; PMID 34199813]
- UBC+UBE2T complex activates ZNRF1 [SIGNOR; PMID 34199813]
- UBC+UBE2U complex activates ZNRF1 [SIGNOR; PMID 34199813]
- UBC+UBE2V1 complex activates ZNRF1 [SIGNOR; PMID 34199813]
- UBC+UBE2V2 complex activates ZNRF1 [SIGNOR; PMID 34199813]
- UBC+UBE2W complex activates ZNRF1 [SIGNOR; PMID 34199813]
- UBC+UBE2Z complex activates ZNRF1 [SIGNOR; PMID 34199813]
- Phosphorylation at Tyr103 by EGFR [REACH, RLIMS-P, SIGNOR, Sparser; PMID 26572619, 26572622, 33996800]
- Binding partners, no direction known: UBE2D1 [HINT, HuRI, IntAct, Lit-BM-17, SPIKE; PMID 22797923, 19549727, 19690564, 32296183]; UBE2D2 [HINT, HuRI, IntAct, Lit-BM-17, SPIKE; PMID 29626159, 19549727, 19690564, 32296183]; UBE2D3 [HINT, IntAct, Lit-BM-17, SPIKE; PMID 36949045, 19549727, 19690564]; UBE2D4 [HuRI, IntAct, Lit-BM-17, SPIKE; PMID 19549727, 19690564, 32296183]; UBE2E1 [IntAct, Lit-BM-17, SPIKE; PMID 19549727, 19690564]; UBE2N [HINT, IntAct, Lit-BM-17; PMID 22797923, 29626159, 33961781, 19549727, 19690564, 27173435]; UBE2V1 [Lit-BM-17, SPIKE; PMID 19549727]

Intercellular roles and location: intracellular